Drug: Ipidacrine hydrochloride hydrate (JAN)
KEGG drug D09750

Properties
* Formula: C12H16N2. HCl. H2O
* Exact mass: 242.1186
* Mol weight: 242.74

Efficacy
* Dementia therapeutic agent, Acetylcholinesterase inhibitor

Targets
* ACHE

Pathways of the targets
* Glycerophospholipid metabolism (hsa00564)
* Cholinergic synapse (hsa04725)

Class
* Neuropsychiatric agent
* DG01595  Cholinesterase inhibitor
* DG01593  Acetylcholinesterase inhibitor

Classification
* Anatomical Therapeutic Chemical (ATC) classification > N NERVOUS SYSTEM > N06 PSYCHOANALEPTICS > N06D ANTI-DEMENTIA DRUGS > N06DA Anticholinesterases > N06DA05 Ipidacrine
* Drug groups > Neuropsychiatric agent > DG01595  Cholinesterase inhibitor > DG01593  Acetylcholinesterase inhibitor
* Target-based classification of drugs > Enzymes > Hydrolases (EC3) > Carboxylic-ester hydrolases > ACHE

Comment
* Acridine derivative
* ATC code: N06DA05

Cross-references
* PubChem: 124490490
* LigandBox: D09750
